superpathway of acetate utilization and formation

3 reactions in ModelSEED biochemistry, ordered through shared intermediates.

1. Acetate:CoA ligase (AMP-forming) (rxn00175): ATP + CoA + Acetate <=> PPi + AMP + Acetyl-CoA. EC 6.2.1.1; dG'0 -1.4 +/- 0.5 kcal/mol (openTECR)
2. acetyl-CoA:phosphate acetyltransferase (rxn00173): Phosphate + Acetyl-CoA <=> CoA + Acetylphosphate. EC 2.3.1.8; dG'0 2.9 +/- 0.2 kcal/mol (openTECR)
3. ATP:acetate phosphotransferase (rxn00225): ATP + Acetate <=> ADP + Acetylphosphate. EC 2.7.2.1, 2.7.2.15; dG'0 3.2 +/- 0.4 kcal/mol (openTECR)

Classes: Carboxylate Degradation; Generation of Precursor Metabolite and Energy; Secondary Metabolite Degradation; Degradation/Utilization/Assimilation

Contains: acetate and ATP formation from acetyl-CoA I; acetate conversion to acetyl-CoA